Text mining of the figure suggests these Homo sapiens genes: CNTF, NGF, BDNF, GDNF

Caption: Roles of the ERK signaling pathway in regulating remyelination. After nerve crush injury or axotomy, the distal stump of the peripheral nerve undergoes Wallerian degeneration, which includes early degenerative axonal changes, immune cell recruitment, Schwann cell dedifferentiation and proliferation, and axon regeneration and remyelination. Nerve injury results in a rapid activation of ERK signaling in Schwann cells. A number of cytokines are upregulated, and a variety of immune cells are recruited following the activation of the ERK signaling pathway. ERK activation results in Schwann cell dedifferentiation and proliferation. The ERK signaling pathway also participates in regulating neurotrophic factor expressions and axonal outgrowth. After phosphorylated ERK levels return to basal levels, dedifferentiated Schwann cells redifferentiate and remyelinate
Paper: Roles of ERK signaling pathway in regulating myelination of the peripheral nervous system. Di Liu, et al. Front Mol Neurosci. 2025;18(NA). PMC12202337, F3
Pathway figure: The ERK signaling pathway in regulating remyelination
